Chorismate synthase (gene AROC, UniProt Q4JVG0, HMDBP12884); also called CS, 5-enolpyruvylshikimate-3-phosphate phospholyase

Organism: Corynebacterium jeikeium K411
EC: 4.2.3.5
Specific function: Catalyzes the anti-1,4-elimination of the C-3 phosphate and the C-6 proR hydrogen from 5-enolpyruvylshikimate-3-phosphate (EPSP) to yield chorismate, which is the branch point compound that serves as the starting substrate for the three terminal pathways of aromatic amino acid biosynthesis. This reaction introduces a second double bond into the aromatic ring system.
Domains: Chorismate_synt (PF01264)

Associated metabolites
D-Erythrose

Pathways
Biosynthesis of amino acids (map01230); Biosynthesis of secondary metabolites (map01110); chorismate biosynthesis; Phenylalanine, tyrosine and tryptophan biosynthesis (map00400)

Gene Ontology
Biological process: cellular amino acid biosynthetic process; aromatic amino acid family biosynthetic process; chorismate biosynthetic process
Molecular function: chorismate synthase activity

References
PMID 15968079